MNXR163778: luteothin,ferredoxin:oxygen oxidoreductase (aureothin-forming)

Reaction: 4 a reduced ferredoxin [iron-sulfur] cluster + 4 H(+) + 2 O2 + luteothin = 4 an oxidized ferredoxin [iron-sulfur] cluster + aureothin + 3 H2O
Mass and charge balanced.
EC numbers: 1.14.15.37 (luteothin monooxygenase)

The same reaction in each source database:
- KEGG R12324 (luteothin,ferredoxin:oxygen oxidoreductase (aureothin-forming)): Luteothin + 4 Reduced ferredoxin + 2 Oxygen + 4 H+ <=> Aureothin + 4 Oxidized ferredoxin + 3 H2O
- MetaCyc RXN-20210: luteothin + 2 dioxygen + 4 a reduced ferredoxin [iron-sulfur] cluster + 4 H+ => aureothin + 3 H2O + 4 an oxidized ferredoxin [iron-sulfur] cluster
